(R)-pantothenate biosynthesis in Rhizobium rhizogenes (strain K84 / ATCC BAA-868) (Agrobacterium radiobacter)

Class: Cofactor biosynthesis

Sub-pathway: (R)-pantoate from 3-methyl-2-oxobutanoate
Step 1 of 2: 3-methyl-2-oxobutanoate hydroxymethyltransferase, gene panB (Arad_2963), UniProt B9JH27, EC 2.1.2.11
  (6R)-5,10-methylene-5,6,7,8-tetrahydrofolate + 3-methyl-2-oxobutanoate + H2O = 2-dehydropantoate + (6S)-5,6,7,8-tetrahydrofolate [RHEA:11824]
  Cofactors: Mg(2+)
  Location: Cytoplasm
  Evidence for the pathway: by sequence model

Sub-pathway: (R)-pantothenate from (R)-pantoate and beta-alanine
Step 1 of 1: Pantothenate synthetase, gene panC (Arad_2962), UniProt B9JH26, EC 6.3.2.1
  (R)-pantoate + beta-alanine + ATP = (R)-pantothenate + AMP + diphosphate + H(+) [RHEA:10912]
  Location: Cytoplasm
  Evidence for the pathway: by sequence model
